# phenazine-1-carboxylate N-methyltransferase
EC 2.1.1.327
Class: Transferases > Transferring one-carbon groups > Methyltransferases
Systematic name: S-adenosyl-L-methionine:phenazine-1-carboxylate 5-methyltransferase
Also called: phzM (gene name)

## Reaction
* S-adenosyl-L-methionine + phenazine-1-carboxylate = S-adenosyl-L-homocysteine + 5-methylphenazine-1-carboxylate

## Reactions in KEGG
* S-Adenosyl-L-methionine + Phenazine-1-carboxylate + H+ <=> S-Adenosyl-L-homocysteine + 5-Methylphenazine-1-carboxylate (R11533)

## Substrates
* S-adenosyl-L-methionine; phenazine-1-carboxylate

## Products
* S-adenosyl-L-homocysteine; 5-methylphenazine-1-carboxylate

## Pathways
* Phenazine biosynthesis (map00405)
* Metabolic pathways (map01100)
* Biosynthesis of secondary metabolites (map01110)

## Comment
* The enzyme, characterized from the bacterium Pseudomonas aeruginosa, is involved in the biosynthesis of pyocyanin, a toxin produced and secreted by the organism. The enzyme is active in vitro only in the presence of EC 1.14.13.218, 5-methylphenazine-1-carboxylate 1-monooxygenase.

## Orthologs
* phenazine-1-carboxylate N-methyltransferase (phzM, K21103)

## History
* EC 2.1.1.327 created 2016

## References
* Parsons JF et al. Structural and functional analysis of the pyocyanin biosynthetic protein PhzM from Pseudomonas aeruginosa. Biochemistry 46:1821-8 (2007) PMID:17253782
